Recon3D: N-glycan degradation
Organism: Homo sapiens
12 reactions and 11 genes.

- H2O + PA6 -> L-Fucose + De-Fuc form of PA6 in the extracellular space. Alpha-fucosidase, extracellular, encoded by FUCA2. MetaNetX MNXR99684.
- H2O + N-Acetyl-beta-D-glucosaminyl-1,2-alpha-D-mannosyl-1,3-(N-acetyl-beta-D-glucosaminyl-1,2-alpha-D-mannosyl-1,6)-(N-acetyl-beta-D-glucosaminyl-1,4)-beta-D-mannosyl-1,4-N-acetyl-beta-D-glucosaminyl-R -> Asn X Ser FSLASH Thr l + N2m2nmasn (w/o peptide linkage) in the lysosome. Glycosylasparaginase, lysosomal, encoded by AGA. MetaNetX MNXR100043.
- H2O + N2m2nmasn (w/o peptide linkage) -> N-Acetyl-D-glucosamine + Reducing GlcNAc removed form of n2m2nmasn (w/o peptide) in the lysosome. Endo-beta-N-acetylglucosaminidase, lysosomal, no gene assigned. MetaNetX MNXR97920.
- 3 H2O + Reducing GlcNAc removed form of n2m2nmasn (w/o peptide) -> 3 N-Acetyl-D-glucosamine + (alpha-D-mannosyl)2-beta-D-mannosyl-N-acetylglucosamine in the lysosome. Beta-N-acetylhexosaminidase, lysosomal, encoded by HEXA or HEXB or (HEXA and HEXB). MetaNetX MNXR95627.
- 2 H2O + (alpha-D-mannosyl)2-beta-D-mannosyl-N-acetylglucosamine -> 2 D-Mannose + Beta-1,4-mannose-N-acetylglucosamine in the lysosome. Alpha-mannosidase, lysosomal, encoded by MAN2B1. MetaNetX MNXR96148.
- H2O + Beta-1,4-mannose-N-acetylglucosamine -> N-Acetyl-D-glucosamine + D-Mannose in the lysosome. Beta-mannosidase, lysosomal, encoded by MANBA. MetaNetX MNXR96372.
- H2O + PA6 -> L-Fucose + De-Fuc form of PA6 in the lysosome. Alpha-fucosidase, lysosomal, encoded by FUCA1. MetaNetX MNXR99684.
- H2O + De-Fuc form of PA6 -> Asn X Ser FSLASH Thr l + De-Fuc form of PA6 (w/o peptide linkage) in the lysosome. Glycosylasparaginase, lysosomal, encoded by AGA. MetaNetX MNXR100045.
- H2O + De-Fuc form of PA6 (w/o peptide linkage) -> N-Acetyl-D-glucosamine + De-Fuc, reducing GlcNAc removed form of PA6 (w/o peptide linkage) in the lysosome. Endo-beta-N-acetylglucosaminidase, lysosomal, no gene assigned. MetaNetX MNXR97919.
- 2 H2O + De-Fuc, reducing GlcNAc removed form of PA6 (w/o peptide linkage) -> 2 N-Acetylneuraminate + De-Fuc, reducing GlcNAc removed, de-Sia form of PA6 (w/o peptide linkage) in the lysosome. Sialidase, lysosomal, encoded by CTSA and GLB1 and GALNS and NEU1. MetaNetX MNXR104385.
- 2 H2O + De-Fuc, reducing GlcNAc removed, de-Sia form of PA6 (w/o peptide linkage) -> 2 D-Galactose + De-Fuc, reducing GlcNAc removed, de-Sia, de-Gal form of PA6 (w/o peptide linkage) in the lysosome. Beta-galactosidase, lysosomal, encoded by (CTSA and GLB1 and GALNS and NEU1) or (CTSA and GLB1). MetaNetX MNXR99944.
- 2 H2O + De-Fuc, reducing GlcNAc removed, de-Sia, de-Gal form of PA6 (w/o peptide linkage) -> 2 N-Acetyl-D-glucosamine + (alpha-D-mannosyl)2-beta-D-mannosyl-N-acetylglucosamine in the lysosome. Beta-N-acetylhexosaminidase, lysosomal, encoded by HEXA or HEXB or (HEXA and HEXB). MetaNetX MNXR95629.

Genes: HEXA, HEXB, FUCA2, CTSA, GLB1, GALNS, NEU1, AGA, MAN2B1, MANBA, FUCA1